Resveratrol
Mammalia, Comparative Toxicogenomics Database, MeSH D000077185

Resveratrol results in decreased activity of protein:
- CDK2, SRC (PMID 18567737)

Resveratrol results in increased activity of protein:
- FOXO4 (PMID 16012755)
- PTPN1 (PMID 18567737)

Resveratrol results in decreased phosphorylation of protein:
- PDGFRB, RB1 (PMID 18567737)

Resveratrol results in decreased expression of protein modified form:
- SRC (PMID 18567737)
- STAT3 (PMID 19063842)

Resveratrol results in decreased expression of protein:
- CCND1 (PMID 18567737)

Resveratrol results in decreased expression of:
- IL6 (PMID 19063842)

Interactions in context:
- Resveratrol promotes the reaction [SIRT1 protein results in increased activity of FOXO4 protein] (PMID 16012755)
- [Resveratrol results in increased activity of SIRT1 protein] promotes the reaction [SIRT1 protein binds to and results in decreased acetylation of and results in increased activity of FOXO4 protein] (PMID 16012755)
- Resveratrol results in decreased phosphorylation of and results in decreased activity of MAPK1 protein (PMID 18567737)
- [Resveratrol results in decreased phosphorylation of PDGFRB protein] which results in decreased phosphorylation of MAPK1 protein (PMID 18567737)
- [[Resveratrol results in increased activity of PTPN1 protein] which results in decreased phosphorylation of PDGFRB protein] which results in decreased phosphorylation of MAPK1 protein (PMID 18567737)
- Resveratrol results in decreased phosphorylation of and results in decreased activity of MAPK3 protein (PMID 18567737)
- [Resveratrol results in decreased phosphorylation of PDGFRB protein] which results in decreased phosphorylation of MAPK3 protein (PMID 18567737)
- [[Resveratrol results in increased activity of PTPN1 protein] which results in decreased phosphorylation of PDGFRB protein] which results in decreased phosphorylation of MAPK3 protein (PMID 18567737)
- [Resveratrol results in increased activity of PTPN1 protein] which results in decreased phosphorylation of PDGFRB protein (PMID 18567737)
